Target: CTR9
Organism: Homo sapiens
Identifier: Q6PD62
Protein name: RNA polymerase-associated protein CTR9 homolog

Regulation collected from pathway and interaction resources:
BLK (Tyrosine-protein kinase Blk) acts on CTR9 [HPRD, PhosphoPoint; PMID 8636124]
Signalling regulators without a cited paper, each acts on CTR9: ATM [SPIKE]; CHEK1 [HPRD, PhosphoSite, iPTMnet]
FOXP3 (Forkhead box protein P3) regulates transcription of CTR9 [HTRIdb; PMID 20554955]
Phosphorylation at Ser1081 by CHEK1 [HPRD, PhosphoSite]
Binding partners, no direction known: CDC73 [HINT, IntAct; PMID 15923622, 16024656, 19136632, 20178742, 26496610, 29774127, 32541898, 33961781, 34526721, 35709268]; CNTNAP2 [HPRD, SPIKE; PMID 12421765]; PAF1 [HINT, IntAct; PMID 16024656, 19410543, 20178742, 26496610, 30228257, 32541898, 33961781, 34526721, 35709268, 34819669]; SKIC8 [HINT, IntAct; PMID 16024656, 20178742, 26496610, 30135578, 32541898, 33961781, 34526721, 35709268]; SMAD9 [HPRD, SPIKE; PMID 15231748]

Intercellular roles and location: intracellular